L-arginine biosynthesis in Hydrogenovibrio crunogenus (strain DSM 25203 / XCL-2) (Thiomicrospira crunogena)

Class: Amino-acid biosynthesis

Sub-pathway: L-arginine from L-ornithine and carbamoyl phosphate
Step 1 of 3: Ornithine carbamoyltransferase, gene argF (Tcr_0532), UniProt Q31I95, EC 2.1.3.3
  carbamoyl phosphate + L-ornithine = L-citrulline + phosphate + H(+) [RHEA:19513]
  Location: Cytoplasm
  Evidence for the pathway: by sequence model
Step 2 of 3: Argininosuccinate synthase, gene argG (Tcr_0914), UniProt Q31H63, EC 6.3.4.5
  L-citrulline + L-aspartate + ATP = 2-(N(omega)-L-arginino)succinate + AMP + diphosphate + H(+) [RHEA:10932]
  Location: Cytoplasm
  Evidence for the pathway: by sequence model
Step 3 of 3: Argininosuccinate lyase, gene argH (Tcr_0110), UniProt Q31JG7, EC 4.3.2.1
  2-(N(omega)-L-arginino)succinate = fumarate + L-arginine [RHEA:24020]
  Location: Cytoplasm
  Evidence for the pathway: by sequence model

Sub-pathway: N(2)-acetyl-L-ornithine from L-glutamate
Step 2 of 4: Acetylglutamate kinase, gene argB (Tcr_1899), UniProt Q31ED4, EC 2.7.2.8
  N-acetyl-L-glutamate + ATP = N-acetyl-L-glutamyl 5-phosphate + ADP [RHEA:14629]
  Location: Cytoplasm
  Function: Catalyzes the ATP-dependent phosphorylation of N-acetyl-L-glutamate.
  Evidence for the pathway: by sequence model
